EC 2.7.11.2: [pyruvate dehydrogenase (acetyl-transferring)] kinase (BRENDA) (part 6 of 7)

Protein in Mus musculus: ob/ob mouse, animal model for diabetes [Aicher 1999]; isozyme PDK4 [Kwon 2004]; C75BL/6 mice [Savkur 2005]; male C75Bl mice [Motojima 2003]; studied in [Jeoung 2006, Herbst 2012, Contractor 2012, Newington 2012]; Pdk4 (O70571), Pdk2 (Q9JK42) [Rahman 2016, Min 2019]
Natural substrates and products in Mus musculus: ATP + [pyruvate dehydrogenase (lipoamide)] => ADP + [pyruvate dehydrogenase (lipoamide)] phosphate (catalyzes inactivation through phosphorylation of pyruvate dehydrogenase complex EC 1.2.4.1) [Aicher 1999]; PDK4 is critically important in the starved state because it helps prevent hypoglycemia, the enzyme is part of the pyruvate dehydrogenase complex PDC, complex regulation and the molecular mechanisms [Kwon 2004]; regulation of pyruvate dehydrogenase kinase expression by the farnesoid X receptor, mechanism [Savkur 2005]; fibrates induction of PDK4 might be coupled to an decrease in serum triglycerides and fatty acid levels which can cause protein degradation in muscles, PDK4 induction is increased in acute rhabdomyolysis [Motojima 2003]; ATP + pyruvate dehydrogenase complex -> ADP + phosphorylated pyruvate dehydrogenase complex (PDHK4 inhibits the pyruvate dehydrogenase complex by phosphorylation during starvation, regulation mechanism, overview) [Jeoung 2006]; ATP + [pyruvate dehydrogenase (acetyl-transferring)] -> ADP + [pyruvate dehydrogenase (acetyl-transferring)] phosphate [Contractor 2012, Min 2019]
Substrates and products in Mus musculus: ATP + [pyruvate dehydrogenase (lipoamide)] => ADP + [pyruvate dehydrogenase (lipoamide)] phosphate [Aicher 1999]; ATP + pyruvate dehydrogenase complex -> ADP + phosphorylated pyruvate dehydrogenase complex [Jeoung 2006]
Cofactors in Mus musculus: ATP [Jeoung 2006, Contractor 2012]
Metals and ions in Mus musculus: Mg2+ [Jeoung 2006]; Mg2+ (rquired) [Contractor 2012]
Activators (+) in Mus musculus: no effects on PDK4 expression level by dexamethasone [Kwon 2004]; farnesoid X receptor agonist GW4064 stimulates PDK4 expression in liver in vivo [Savkur 2005]; PDK4 mRNA is very rapidly induced by fibrates, e.g. bezafibrate, and statins, e.g. statin, pravastatin, or simvastatin, and anti-bacterial drugs, e.g. quinolon, ofloxacin, and norfloxacin, in a tissue-specific manner, overview [Motojima 2003]
Inhibitors (-) in Mus musculus: oximes of triterpenes (with 17beta hydroxyl and abietane derivatives, several, overview) [Aicher 1999]; P53 (negatively regulates transcription of the pyruvate dehydrogenase kinase Pdk2) [Contractor 2012]; Dichloroacetate [Min 2019]; KPLH1130 [Min 2019]
Function in Mus musculus: malfunction (pyruvate dehydrogenase activity is 2.5fold higher at rest in PDK4 knockout mouse muscle compared to the wild-type, and about 2fold in activated muscle at low and high intensity contraction) [Herbst 2012]; physiological function (pyruvate dehydrogenase kinase 4 is one of four PDH kinases regulating the function of the pyruvate dehydrogenase complex, PDH. PDK4 is responsible for reducing PDH activity during low- to moderate-intensity muscle stimulation for contraction of the extensor digitorum muscle) [Herbst 2012]; metabolism (p53 negatively regulates transcription of the pyruvate dehydrogenase kinase Pdk2, which negatively regulates the pyruvate dehydrogenase complex. Decreased levels of Pdk2 and P-Pdc in turn promote conversion of pyruvate into acetyl-CoA instead of lactate) [Contractor 2012]; physiological function (Pdk2 is seen as the key control point in conversion of pyruvate to acetyl-CoA reaction because it responds allosterically to rapid local changes in substrate and product: Pdk2-specific activity increases if acetyl-CoA and NADH levels increase, but decreases if pyruvate levels increase) [Contractor 2012]; malfunction (wild-type mouse primary cortical neurons treated with amyloid beta peptide or cortical tissue extracts from 12-month-old APPswe/PS1dE9 transgenic mice show decreased expression of lactate dehydrogenase A and PDK1 when compared with controls) [Newington 2012]; physiological function (PDK1 phosphorylates and inhibits pyruvate dehydrogenase, an enzyme responsible for the conversion of pyruvate to acetyl-CoA) [Newington 2012]; physiological function (isoform PDK2 up-regulation in the diabetic dorsal root ganglion plays a critical role in inducing peripheral as well as central sensitizations, eventually causing diabetic neuropathic pain) [Rahman 2016]; physiological function (isoform PDK4 up-regulation in the diabetic dorsal root ganglion plays a critical role in inducing peripheral as well as central sensitizations, eventually causing diabetic neuropathic pain) [Rahman 2016]; malfunction (isoform PDK2 deletion or inhibition prevents polarization of macrophages to the M1 phenotype in response to inflammatory stimuli (lipopolysaccharide plus interferon gamma). Global isoform PDK2 deficiency in high fat diet-fed mice reduces insulin resistance and adipose tissue inflammation) [Min 2019]; malfunction (isoform PDK4 deletion or inhibition prevents polarization of macrophages to the M1 phenotype in response to inflammatory stimuli (lipopolysaccharide plus interferon gamma). Global isoform PDK4 deficiency in high fat diet-fed mice reduces insulin resistance and adipose tissue inflammation) [Min 2019]
Function in Mus musculus: physiological function (enzyme isoform PDK2 is a metabolic checkpoint for polarization of macrophages to the M1 phenotype) [Min 2019]; physiological function (enzyme isoform PDK4 is a metabolic checkpoint for polarization of macrophages to the M1 phenotype) [Min 2019]
Expression in Mus musculus: down-regulated (the amount of Pdk2 mRNA in both colon and spleen decreases upon irradiation of wild-type mice but not upon irradiation of p53 knockout mice, p53 decreases Pdk2 transcription in vivo) [Contractor 2012]
Localisation in Mus musculus: mitochondrion [Newington 2012]
Source tissue in Mus musculus: heart [Aicher 1999]; liver (determination of PDK4 expression level in presence or absence of farnesoid X receptor agonists) [Savkur 2005]; C2C12 cell (myoblast cells) [Motojima 2003]; hepatoma cell (Fao cell line) [Motojima 2003]; kidney [Motojima 2003]; liver [Motojima 2003]; tissue-specific induction of PDK4 by statins, fibrates, and anti-bacterial drugs, overview [Motojima 2003]; myoblast [Motojima 2003]; myotube (differentiation of myoblasts to) [Motojima 2003]; skeletal muscle [Motojima 2003, Jeoung 2006]; skeletal muscle (extensor digitorum muscle) [Herbst 2012]; carcinoma cell [Contractor 2012]; brain [Newington 2012]; neuron (primary cortical neurons) [Newington 2012]; dorsal root ganglion [Rahman 2016]; neuron [Rahman 2016]
Variants in Mus musculus: enzyme-deficient PDHK4-/- mice show lower blood glucose levels and increased pyruvate dehydrogenase complex activity in kidney, gastrocnemius muscle, diaphragm and heart, but not in the liver, compared to the wild-type mice, the mutant mice accumulate less lactate and pyruvate because of a faster rate of pyruvate oxidation and a reduced rate of glycolysis, phenotype, overview, heterozygous mutant mice show about 50% reduced enzyme activity in skeletal muscle, genotype distribution, overview [Jeoung 2006]
Cloning in Mus musculus: the gene encoding PDK4 is located on chromosome 6, DNA sequence analysis, genomic organization, possible regulatory important elements are Sp1 and CBF sites [Kwon 2004]; expressed in Fao cells [Motojima 2003]; overexpression of either PDK1 in rat CNS cell line B12 confers resistance to amyloid-beta peptide and other neurotoxins [Newington 2012]
Names used in Mus musculus: PDK4 [Kwon 2004, Savkur 2005, Motojima 2003, Herbst 2012]; pyruvate dehydrogenase kinase 4 [Kwon 2004, Motojima 2003, Herbst 2012]; pyruvate dehydrogenase kinase [Savkur 2005, Contractor 2012, Rahman 2016, Min 2019]; PDHK4 [Jeoung 2006]; pyruvate dehydrogenase kinase isoenzyme 4 [Jeoung 2006]; PDK2 [Contractor 2012]; PDK1 [Newington 2012]; pyruvate dehydrogenase kinase 1 [Newington 2012]; PDK2 (isoform) [Rahman 2016, Min 2019]; PDK4 (isoform) [Rahman 2016, Min 2019]

Protein in Arabidopsis thaliana: PDK (Q9SBJ1) [Thelen 2000, Tovar-Mendez 2005, Marillia 2003]; studied in [Roche 2001, Hirani 2011]
Reaction and mechanism in Arabidopsis thaliana: ATP + [pyruvate dehydrogenase (acetyl-transferring)] = ADP + [pyruvate dehydrogenase (acetyl-transferring)] phosphate (mechanism) [Thelen 2000]; ATP + [pyruvate dehydrogenase (acetyl-transferring)] = ADP + [pyruvate dehydrogenase (acetyl-transferring)] phosphate (His121 is involved in the catalytic reaction) [Thelen 2000]
Natural substrates and products in Arabidopsis thaliana: ATP + [pyruvate dehydrogenase (lipoamide)] => ADP + [pyruvate dehydrogenase (lipoamide)] phosphate (the enzyme is the primary regulator of flux through the mitochondrial pyruvate dehydrogenase complex) [Thelen 2000]; ATP + [pyruvate dehydrogenase (lipoamide)] => ADP + [pyruvate dehydrogenase (lipoamide)] phosphate [Roche 2001]; ATP + pyruvate dehydrogenase -> ADP + phosphorylated pyruvate dehydrogenase [Tovar-Mendez 2005]; ATP + pyruvate dehydrogenase -> ADP + phosphorylated pyruvate dehydrogenase (pyruvate dehydrogenase kinase is a negative regulator in the mitochondrial pyruvate dehydrogenase complex and plays a pivotal role in controlling TCA cycle and cell respiration) [Marillia 2003]; ATP + [pyruvate dehydrogenase (acetyl-transferring)] <=> ADP + [pyruvate dehydrogenase (acetyl-transferring)] phosphate (phosphorylation at Ser292 by PDK1) [Hirani 2011]
Substrates and products in Arabidopsis thaliana: ATP + [pyruvate dehydrogenase (lipoamide)] => ADP + [pyruvate dehydrogenase (lipoamide)] phosphate (substrate is kinase-depleted pyruvate dehydrogenase complex from Zea mays) [Thelen 2000]; performs pH-dependent autophosphorylation on serine residues [Thelen 2000]; ATP + pyruvate dehydrogenase -> ADP + phosphorylated pyruvate dehydrogenase [Marillia 2003]; ATP + [pyruvate dehydrogenase (acetyl-transferring)] <=> ADP + [pyruvate dehydrogenase (acetyl-transferring)] phosphate (reversible phosphorylation of alpha2beta2-heterotetrameric pyruvate dehydrogenase complex, i.e. E1, phosphorylation at Ser292 within the active-site loop structure of E1alpha by PDK1. Substrate mutation of Asp295 to Ala, Asn, or Leu greatly reduces phosphorylation of Ser292, while mutation of Gly297 has relatively little effect. AtPDC E1alpha S298A mutant is phosphorylated by AtPDK. Activity of the enzyme with different substrate mutants, overview) [Hirani 2011]; pyruvate dehydrogenase Asp295 plays an important role in stabilizing the active-site loop structure of the pyruvate dehydrogenase, facilitating transfer of the gamma-phosphate from ATP to the Ser residue at regulatory site one of E1alpha, substrate structure, overview [Hirani 2011]
Cofactors in Arabidopsis thaliana: ATP (dependent on) [Thelen 2000, Roche 2001]; ATP [Tovar-Mendez 2005, Marillia 2003, Hirani 2011]
Metals and ions in Arabidopsis thaliana: Mg2+ [Thelen 2000, Roche 2001, Tovar-Mendez 2005]; Mg2+ (required) [Hirani 2011]
KM in Arabidopsis thaliana: kinetics [Tovar-Mendez 2005]; 0.05 mM for pyruvate dehydrogenase (pH 7.5, 37°C, recombinant PDK mutant L234H) [Tovar-Mendez 2005]; 0.05 mM for pyruvate dehydrogenase (pH 7.5, 37°C, recombinant wild-type PDK) [Tovar-Mendez 2005]; 0.075 mM for pyruvate dehydrogenase (pH 7.5, 37°C, recombinant PDK mutant L234A) [Tovar-Mendez 2005]; 0.2 mM for pyruvate dehydrogenase (pH 7.5, 37°C, recombinant PDK mutant H233A) [Tovar-Mendez 2005]; 0.28 mM for pyruvate dehydrogenase (pH 7.5, 37°C, recombinant PDK mutant E238A) [Tovar-Mendez 2005]; 0.4 mM for pyruvate dehydrogenase (pH 7.5, 37°C, recombinant PDK mutant E238Q) [Tovar-Mendez 2005]; 3.5 mM for pyruvate dehydrogenase (about, pH 7.5, 37°C, recombinant PDK mutant E238H) [Tovar-Mendez 2005]
kcat in Arabidopsis thaliana: 0.0004 s-1 for pyruvate dehydrogenase (pH 7.5, 37°C, recombinant PDK mutant E238A) [Tovar-Mendez 2005]; 0.0005 s-1 for pyruvate dehydrogenase (pH 7.5, 37°C, recombinant PDK mutant E238H) [Tovar-Mendez 2005]; 0.07 s-1 for pyruvate dehydrogenase (pH 7.5, 37°C, recombinant PDK mutant L234A) [Tovar-Mendez 2005]; 0.28 s-1 for pyruvate dehydrogenase (pH 7.5, 37°C, recombinant PDK mutant H233A) [Tovar-Mendez 2005]; 0.39 s-1 for pyruvate dehydrogenase (pH 7.5, 37°C, recombinant PDK mutant L234H) [Tovar-Mendez 2005]; 0.55 s-1 for pyruvate dehydrogenase (pH 7.5, 37°C, recombinant wild-type PDK) [Tovar-Mendez 2005]
Localisation in Arabidopsis thaliana: mitochondrion [Thelen 2000, Marillia 2003]; mitochondrial matrix [Hirani 2011]
Source tissue in Arabidopsis thaliana: leaf [Marillia 2003]; seed [Marillia 2003]; silique [Marillia 2003]
Variants in Arabidopsis thaliana: H121A (site-directed mutagenesis, 50% decreased trans- and autophosphorylation activity) [Thelen 2000]; H121Q (site-directed mutagenesis, 50% decreased trans- and autophosphorylation activity) [Thelen 2000]; E238A (site-directed mutagenesis, highly reduced activity compared to the wild-type PDK) [Tovar-Mendez 2005]; E238H (site-directed mutagenesis, highly reduced activity compared to the wild-type PDK) [Tovar-Mendez 2005]; E238Q (site-directed mutagenesis, highly reduced activity compared to the wild-type PDK) [Tovar-Mendez 2005]; H233A (site-directed mutagenesis, reduced activity compared to the wild-type PDK) [Tovar-Mendez 2005]; K241A (site-directed mutagenesis, highly reduced activity compared to the wild-type PDK) [Tovar-Mendez 2005]; L234A (site-directed mutagenesis, reduced activity compared to the wild-type PDK) [Tovar-Mendez 2005]; L234H (site-directed mutagenesis, reduced activity compared to the wild-type PDK) [Tovar-Mendez 2005]; construction of transgenic plants with silenced PDHK via expression of an antisense construct driven by both constitutive and seed-specific promoters leading to increased respiration rate in leaves, seed oil content, and seed weight in both cases, mutant phenotypes, overview [Marillia 2003]
Subunits in Arabidopsis thaliana: dimer (2 * 44000, recombinant enzyme with maltose-binding protein cleaved off, SDS-PAGE) [Thelen 2000]
Molecular weight in Arabidopsis thaliana: 44000 Da (2 * 44000, recombinant enzyme with maltose-binding protein cleaved off, SDS-PAGE) [Thelen 2000]; 86000 Da (approximately, recombinant enzyme with maltose-binding protein cleaved off, gel filtration) [Thelen 2000]
pH optimum in Arabidopsis thaliana: 7.3 (autophosphorylation) [Thelen 2000]; 7.5 (assay at, pH-dependency of wild-type and mutant PDKs, overview) [Tovar-Mendez 2005]; 7.4 (assay at) [Hirani 2011]
Temperature optimum in Arabidopsis thaliana: 25 °C (assay at) [Thelen 2000]; 37 °C (assay at, temperature-dependency of wild-type and mutant PDKs, overview) [Tovar-Mendez 2005]; 30 °C (assay at) [Hirani 2011]
Cloning in Arabidopsis thaliana: functional expression as maltose-binding protein fusion protein in Escherichia coli [Thelen 2000]; PDK DNA sequence determination and analysis, expression of His6-tagged wild-type and mutant PDKs in Escherichia coli strain BL21(DE3) [Tovar-Mendez 2005]
Purification in Arabidopsis thaliana: recombinant from Escherichia coli as a fusion protein with the maltose-binding protein, to near homogeneity [Thelen 2000]; recombinant His6-tagged wild-type and mutant PDKs from Escherichia coli strain BL21(DE3) by nickel affinity chromatography and gel filtration [Tovar-Mendez 2005]
Names used in Arabidopsis thaliana: PDK [Tovar-Mendez 2005, Hirani 2011]; pyruvate dehydrogenase kinase [Tovar-Mendez 2005, Marillia 2003]; PDHK [Marillia 2003]; E1-kinase [Hirani 2011]; pyruvate dehydrogenase-kinase [Hirani 2011]

Protein in Mammalia: at least 4 different isozymes: PDK1, PDK2, PDK3, PDK4 [Roche 2001, Korotchkina 2001, Roche 2003]
Natural substrates and products in Mammalia: ATP + [pyruvate dehydrogenase (lipoamide)] => ADP + [pyruvate dehydrogenase (lipoamide)] phosphate (tissue-specific regulation of the pyruvate dehydrogenase complex in order to adjust glucose consumption) [Roche 2001, Roche 2003]; ATP + [pyruvate dehydrogenase (lipoamide)] => ADP + [pyruvate dehydrogenase (lipoamide)] phosphate (catalyzes inactivation through phosphorylation of pyruvate dehydrogenase complex EC 1.2.4.1) [Roche 2001, Korotchkina 2001, Roche 2003]; ATP + [pyruvate dehydrogenase (lipoamide)] => ADP + [pyruvate dehydrogenase (lipoamide)] phosphate (isozyme PDK3 has a putative regulatory role of the pyruvate dehydrogenase complex in sperm) [Roche 2001]; model of specific interactions and signal translation within the pyruvate dehydrogenase complex and between pyruvate dehydrogenase kinase and subunits, differences between the isozymes, mechanisms [Roche 2001]; ATP + [pyruvate dehydrogenase (lipoamide)] => ADP + [pyruvate dehydrogenase (lipoamide)] phosphate (the enzyme is the primary regulator of flux through the mitochondrial pyruvate dehydrogenase complex) [Roche 2003]
Substrates and products in Mammalia: ATP + [pyruvate dehydrogenase (lipoamide)] => ADP + [pyruvate dehydrogenase (lipoamide)] phosphate [Roche 2001]; ATP + [pyruvate dehydrogenase (lipoamide)] => ADP + [pyruvate dehydrogenase (lipoamide)] phosphate (pyruvate dehydrogenase complex substrate is inactivated by ATP-dependent phosphorylation of 3 serine residues on the E1 subunit) [Korotchkina 2001, Roche 2003]; ATP + [pyruvate dehydrogenase (lipoamide)] => ADP + [pyruvate dehydrogenase (lipoamide)] phosphate (isozyme PDK2 can phosphorylate free pyruvate dehydrogenase complex but bound dihydrolipoyl transacetylase enhances the rate up to 5000fold) [Roche 2003]
Cofactors in Mammalia: ATP (dependent on) [Roche 2001, Korotchkina 2001, Roche 2003]
Metals and ions in Mammalia: Mg2+ (requirement) [Roche 2001]; Mg2+ [Korotchkina 2001]
Activators (+) in Mammalia: acetyl-CoA (isozyme PDK2: addition of K+ and Cl- required, phosphate increases the stimulating effect) [Roche 2001]; acetyl-CoA (synergism with NADH) [Roche 2001]; dihydrolipoyl transacetylase (degree of interaction and mechanism differ for the 4 different isozymes) [Roche 2001, Korotchkina 2001, Roche 2003]; dihydrolipoyl transacetylase (acts as a direct allosteric agent in altering the regulatory kinase activity, serves as an anchoring scaffold) [Roche 2001]; model of specific interactions and signal translation within the pyruvate dehydrogenase complex and between pyruvate dehydrogenase kinase and subunits, differences between the isozymes, mechanisms [Roche 2001]; NADH (isozyme PDK2: addition of K+ and Cl- required, phosphate increases the stimulating effect) [Roche 2001]; pyruvate (inhibits at concentrations above 0.1 mM, activates below 0.05 mM, dependent on thiamine diphosphate) [Roche 2001]; acetyl-CoA (activates the enzyme, especially isozyme PDK2) [Roche 2003]; acetyl-CoA (domain-specific binding, isozymes PDK2 and PDK3) [Roche 2003]; dihydrolipoyl transacetylase (domaine-specific binding, isozymes PDK2 and PDK3, the latter binding more tightly to the L2 domain) [Roche 2003]; dihydrolipoyl transacetylase (isozyme PDK2 can phosphorylate free pyruvate dehydrogenase complex but bound dihydrolipoyl transacetylase enhances the rate up to 5000fold) [Roche 2003]; dihydrolipoyl transacetylase (binding and activation mechanism) [Roche 2003]; dihydrolipoyl transacetylase (dynamic, effector-modified interactions of the regulatory isozymes with the flexibly held outer domains of the core-forming dihydrolipoyl acetyl transferase component of pyruvate dehydrogenase complex to adapt the complex activity, regulatory mechanism) [Roche 2003]; fatty acids (leads to overexpression of isozyme PDK4 via mechanism involving peroxisome proliferator-activated receptor-alpha) [Roche 2003]; glucocorticoids (leads to overexpression of isozyme PDK4 via mechanism involving peroxisome proliferator-activated receptor-alpha) [Roche 2003]; starvation increases expression of isozyme PDK4 [Roche 2003]; NADH (activates the enzyme, especially isozyme PDK2) [Roche 2003]; NADH (domain-specific binding, isozymes PDK2 and PDK3) [Roche 2003]
Inhibitors (-) in Mammalia: ADP (isozyme PDK3: synergistic with phosphate; isozyme PDK4: K+ and dichloroacetate increase the inhibitory effect; synergism with pyruvate) [Roche 2001]; CoA [Roche 2001]; Dichloroacetate (isozyme PDK2: ADP and K+ increase the inhibitory effect; isozyme PDK4: ADP, K+ and Cl- increase the inhibitory effect) [Roche 2001]; model of specific interactions and signal translation within the pyruvate dehydrogenase complex and between pyruvate dehydrogenase kinase and subunits, differences between the isozymes, mechanisms; the effects of mono- and divalent ions vary greatly between the isozymes [Roche 2001]; NAD+ [Roche 2001]; phosphate (enhances inhibition by pyruvate) [Roche 2001]; pyruvate (inhibits at concentrations above 0.1 mM, activates below 0.05 mM; isozyme PDK2: ADP and K+ increase the inhibitory effect; isozyme PDK3; synergism with ADP) [Roche 2001]; ADP (isozyme PDK2: synergistic with phosphate; synergism with pyruvate) [Roche 2003]; Insulin (blockage of the expression of isozyme PDK4 via insulin-activated pathway) [Roche 2003]; isozyme PDK3 undergoes self-association in absence of dihydrolipoyl transacetylase domain L2 leading to a decrease in activity; starvation and diabetes reduce the expression of isozyme PDK2 [Roche 2003]; phosphate (isozyme PDK2, synergistically with ADP and pyruvate) [Roche 2003]; pyruvate (isozyme PDK2: synergistic with phosphate; isozyme PDK3; very weak inhibition) [Roche 2003]
Ki in Mammalia: isozyme PDK4: K+ reduces the Ki for ADP and therefor enhances the inhibitory affect [Roche 2001]
Localisation in Mammalia: mitochondrion [Roche 2003]
Source tissue in Mammalia: brain (isozymes PDK2 and PDK3) [Roche 2001]; brown adipose tissue (isozyme PDK2) [Roche 2001]; heart (appearance of isozyme PDK1 is limited to the heart, isozyme PDK2) [Roche 2001]; kidney (isozymes PDK2, PDK3 and PDK4) [Roche 2001]; liver (isozymes PDK2 and PDK4 are both overexpressed under conditions of starvation, diabetes, or high-fat feeding, low-carbohydrate diet, or due to artificially elevated cAMP or 3,5,3'-triidothyronine levels, reversible by insulin or high-carbohydrate diet) [Roche 2001]; lung (isozymes PDK3 and PDK4, low levels of isozyme PDK2) [Roche 2001]; mammary gland (lactating, isozyme PDK2) [Roche 2001]; isozyme PDK4 is overexpressed in many tissues during diabetes and starvation, particularly important in skeletal and heart muscle [Roche 2001]; tissue-specific expression, regulation mechanisms [Roche 2001, Korotchkina 2001]; skeletal muscle (isozyme PDK2) [Roche 2001]; sperm (isozyme PDK3 with unique E1 subunit probably encoded on the Y-chromosome in contrary to the normal E1 subunit which is encoded on the X-chromosome, regulatory role) [Roche 2001]; spleen (isozyme PDK2, low level) [Roche 2001]; white adipose tissue (isozyme PDK2) [Roche 2001]; heart [Roche 2003]; kidney [Roche 2003]
Subunits in Mammalia: subunit composition and complex structure [Roche 2001]
Cloning in Mammalia: 4 isozymes: PDK1, PDK2, PDK3, PDK4 [Roche 2001]
Application in Mammalia: pharmacology (target for development of specific inhibitors of PDK isozymes to regulate glucose levels in the blood) [Roche 2001]
Names used in Mammalia: PDK isozymes and the related branched-chain dehydrogenase kinase form a unique family of serine kinases [Roche 2001]; PDK [Roche 2001, Korotchkina 2001, Roche 2003]

Protein in Sus scrofa: studied in [Kerbey 1985, Pawelczyk 1992]; PDK4 (C1IHT9) (Yorkshire and Chinese indigenous breed Meishan pigs) [Lan 2009]
Natural substrates and products in Sus scrofa: ATP + [pyruvate dehydrogenase (lipoamide)] => ADP + [pyruvate dehydrogenase (lipoamide)] phosphate (catalyzes inactivation through phosphorylation of pyruvate dehydrogenase complex EC 1.2.4.1) [Kerbey 1985, Pawelczyk 1992]; ATP + [pyruvate dehydrogenase (acetyl-transferring)] -> ADP + [pyruvate dehydrogenase (acetyl-transferring)] phosphate [Lan 2009]
Substrates and products in Sus scrofa: ATP + [pyruvate dehydrogenase (lipoamide)] => ADP + [pyruvate dehydrogenase (lipoamide)] phosphate (incorporates gamma-phosphate from ATP into E1-component of pyruvate dehydrogenase-complex alpha-subunit) [Kerbey 1985]; ATP + [pyruvate dehydrogenase (lipoamide)] => ADP + [pyruvate dehydrogenase (lipoamide)] phosphate (optimum activity within a small range of ionic strength of 0.03-0.05 M) [Pawelczyk 1992]
Cofactors in Sus scrofa: ATP (dependent on) [Kerbey 1985, Pawelczyk 1992]; ATP [Lan 2009]
Metals and ions in Sus scrofa: Mg2+ (requirement) [Kerbey 1985, Pawelczyk 1992]; Mg2+ (actual substrate: MgATP2-) [Kerbey 1985]; K+ (2.2fold activation at 20 mM K+, not pH- and buffer concentration-dependent) [Pawelczyk 1992]; no activation by Na+ [Pawelczyk 1992]
Activators (+) in Sus scrofa: dihydrolipoyl transacetylase (rate-limiting in the holo-complex) [Kerbey 1985]
Inhibitors (-) in Sus scrofa: pyruvate [Kerbey 1985]; Cl- (40% inhibition at 80 mM, K+-independent inhibition) [Pawelczyk 1992]; HPO42- (noncompetitive to ATP in the range of 1-10 mM; within physiological range, only in the presence of K+, not in its absence) [Pawelczyk 1992]; increase of ionic strength inhibits, changes of osmolarity of assay medium do not affect activity [Pawelczyk 1992]; SO42- (with the same effect as HPO42-) [Pawelczyk 1992]
Ki in Sus scrofa: 10 mM for HPO42- (pH 7.8, 30°C) [Pawelczyk 1992]
KM in Sus scrofa: changes in ionic strength [Pawelczyk 1992]; 0.01 mM for ATP (at 0.2 M buffer concentration) [Pawelczyk 1992]; 0.025 mM for ATP (at 0.04 M buffer concentration) [Pawelczyk 1992]
Specific activity in Sus scrofa: 1.9-2.7 µmol/min/mg (purified enzyme, in presence of dihydrolipoyl transacetylase, reconstituted enzyme complex) [Kerbey 1985]
Function in Sus scrofa: physiological function (regulation and controlling of the pyruvate dehydrogenase complex activity in skeletal muscles by phosphorylation) [Lan 2009]
Expression in Sus scrofa: up-regulated (PDK4 activity is increased in most tissues while starvation, exercise and diabetes mellitus) [Lan 2009]
Localisation in Sus scrofa: mitochondrion [Kerbey 1985, Lan 2009]
Source tissue in Sus scrofa: heart [Kerbey 1985, Lan 2009]; kidney [Kerbey 1985, Lan 2009]; kidney (cortex) [Pawelczyk 1992]; liver [Lan 2009]; ovary [Lan 2009]; pituitary gland [Lan 2009]; skeletal muscle (longissimus dorsal muscle) [Lan 2009]
Subunits in Sus scrofa: subunit composition and complex structure [Kerbey 1985]
Molecular weight in Sus scrofa: 136000 Da (pyruvate dehydrogenase, gel filtration) [Kerbey 1985]; 46170 Da (theoretical) [Lan 2009]
pH optimum in Sus scrofa: 7 (assay at) [Kerbey 1985]; optimal activity within a range of 0.03 M and 0.05 M buffer concentrations [Pawelczyk 1992]; 7.2-8 (broad, at 0.15 M buffer concentration) [Pawelczyk 1992]
pH range in Sus scrofa: 6.2-9 (about half-maximal activity at pH 6.2 and 9) [Pawelczyk 1992]
Temperature optimum in Sus scrofa: 30 °C (assay at) [Kerbey 1985, Pawelczyk 1992]
pI in Sus scrofa: 7.19 (theoretical) [Lan 2009]
Cloning in Sus scrofa: a cDNA library is constructed, the pGEM-T and pMD18-T vectors are used [Lan 2009]
Names used in Sus scrofa: PDK4 [Lan 2009]; pyruvate dehydrogenase kinase 4 [Lan 2009]

References:
[Kerbey 1985] Kerbey, A.L.; Randle, P.J. Pyruvate dehydrogenase kinase activity of pig heart pyruvate dehydrogenase (E1 component of pyruvate dehydrogenase complex) (1985), Biochem. J., 231, 523-529.
[Pawelczyk 1992] Pawelczyk, T.; Olson, M.S. Regulation of pyruvate dehydrogenase kinase activity from pig kidney cortex (1992), Biochem. J., 288, 369-373.
[Aicher 1999] Aicher, T.D.; Damon, R.E.; Koletar, J.; Vinluan, C.C.; Brand, L.J.; Gao, J.; Shetty, S.S.; Kaplan, E.L.; Mann, W.R. Triterpene and diterpene inhibitors of pyruvate dehydrogenase kinase (PDK) (1999), Bioorg. Med. Chem. Lett., 9, 2223-2228.
[Thelen 2000] Thelen, J.J.; Miernyk, J.A.; Randall, D.D. Pyruvate dehydrogenase kinase from Arabidopsis thaliana: a protein histidine kinase that phosphorylates serine residues (2000), Biochem. J., 349, 195-201.
[Roche 2001] Roche, T.E.; Baker, J.C.; Yan, X.; Hiromasa, Y.; Gong, X.; Peng, T.; Dong, J.; Turkan, A.; Kasten, S.A. Distinct regulatory properties of pyruvate dehydrogenase kinase and phosphatase isoforms (2001), Prog. Nucleic Acid Res. Mol. Biol., 70, 33-75.
[Korotchkina 2001] Korotchkina, L.G.; Patel, M.S. Site specificity of four pyruvate dehydrogenase kinase isoenzymes toward the three phosphorylation sites of human pyruvate dehydrogenase (2001), J. Biol. Chem., 276, 37223-37229.
[Roche 2003] Roche, T.E.; Hiromasa, Y.; Turkan, A.; Gong, X.; Peng, T.; Yan, X.; Kasten, S.A.; Bao, H.; Dong, J. Essential roles of lipoyl domains in the activated function and control of pyruvate dehydrogenase kinases and phosphatase isoform 1 (2003), Eur. J. Biochem., 270, 1050-1056.
[Kwon 2004] Kwon, H.S.; Harris, R.A. Mechanisms responsible for regulation of pyruvate dehydrogenase kinase 4 gene expression (2004), Adv. Enzyme Regul., 44, 109-121.
[Tovar-Mendez 2005] Tovar-Mendez, A.; Hirani, T.A.; Miernyk, J.A.; Randall, D.D. Analysis of the catalytic mechanism of pyruvate dehydrogenase kinase (2005), Arch. Biochem. Biophys., 434, 159-168.
[Savkur 2005] Savkur, R.S.; Bramlett, K.S.; Michael, L.F.; Burris, T.P. Regulation of pyruvate dehydrogenase kinase expression by the farnesoid X receptor (2005), Biochem. Biophys. Res. Commun., 329, 391-396.
[Motojima 2003] Motojima, K.; Seto, K. Fibrates and statins rapidly and synergistically induce pyruvate dehydrogenase kinase 4 mRNA in the liver and muscles of mice (2003), Biol. Pharm. Bull., 26, 954-958.
[Marillia 2003] Marillia, E.F.; Micallef, B.J.; Micallef, M.; Weninger, A.; Pedersen, K.K.; Zou, J.; Taylor, D.C. Biochemical and physiological studies of Arabidopsis thaliana transgenic lines with repressed expression of the mitochondrial pyruvate dehydrogenase kinase (2003), J. Exp. Bot., 54, 259-270.
[Jeoung 2006] Jeoung, N.H.; Wu, P.; Joshi, M.A.; Jaskiewicz, J.; Bock, C.B.; Depaoli-Roach, A.A.; Harris, R.A. Role of pyruvate dehydrogenase kinase isoenzyme 4 (PDHK4) in glucose homoeostasis during starvation (2006), Biochem. J., 397, 417-425.
[Lan 2009] Lan, J.; Lei, M.G.; Zhang, Y.B.; Wang, J.H.; Feng, X.T.; Xu, D.Q.; Gui, J.F.; Xiong, Y.Z. Characterization of the porcine differentially expressed PDK4 gene and association with meat quality (2009), Mol. Biol. Rep., 36, 2003-2010.
[Herbst 2012] Herbst, E.A.; Dunford, E.C.; Harris, R.A.; Vandenboom, R.; Leblanc, P.J.; Roy, B.D.; Jeoung, N.H.; Peters, S.J. Role of pyruvate dehydrogenase kinase 4 in regulating PDH activation during acute muscle contraction (2012), Appl. Physiol. Nutr. Metab., 37, 48-52.
[Contractor 2012] Contractor, T.; Harris, C.R. p53 negatively regulates transcription of the pyruvate dehydrogenase kinase Pdk2 (2012), Cancer Res., 72, 560-567.
[Hirani 2011] Hirani, T.; Tovar-Mendez, A.; Miernyk, J.; Randall, D. Asp295 stabilizes the active-site loop structure of pyruvate dehydrogenase, facilitating phosphorylation of Ser292 by pyruvate dehydrogenase-kinase (2011), Enzyme Res., 2011, 939068.
[Newington 2012] Newington, J.T.; Rappon, T.; Albers, S.; Wong, D.Y.; Rylett, R.J.; Cumming, R.C. Overexpression of pyruvate dehydrogenase kinase 1 and lactate dehydrogenase A in nerve cells confers resistance to amyloid beta and other toxins by decreasing mitochondrial respiration and reactive oxygen species production (2012), J. Biol. Chem., 287, 37245-37258.
[Rahman 2016] Rahman, M.H.; Jha, M.K.; Kim, J.H.; Nam, Y.; Lee, M.G.; Go, Y.; Harris, R.A.; Park, D.H.; Kook, H.; Lee, I.K.; Suk, K. Pyruvate dehydrogenase kinase-mediated glycolytic metabolic shift in the dorsal root ganglion drives painful diabetic neuropathy (2016), J. Biol. Chem., 291, 6011-6025.
[Min 2019] Min, B.; Park, S.; Kang, H.; Kim, D.; Ham, H.; Ha, C.; Choi, B.; Lee, J.; Oh, C.; Yoo, E.; Kim, H.; Kim, B.; Jeon, J.; Hyeon, D.; Hwang, D.; Kim, Y.; Lee, C.; Lee, T.; Jungwhan, K.; Choi, Y.; Park, K.; Chawla, A.; Lee, J.; Harris, R.; Lee, I. Pyruvate dehydrogenase kinase is a metabolic checkpoint for polarization of macrophages to the M1 phenotype (2019), Front. Immunol., 10, 944 .